Caption: Different model-based explanations for the switch-like behaviour. (A) Hypoxia causes the oxygen-dependent HIF degradation rate (Kdeg) via PHD and VHL to be lower than the oxygen-independent HIF synthesis rate (K0) []. (B) Hypoxia causes the oxygen-dependent HIF degradation pathway (Flux 1) via PHD and VHL to be lower than the oxygen-independent pathway (Flux 2) []. (C) Oxygen regulates the activity of PHD as well as the HIF nuclear export and the dissociation rates for HIF: HRE and HIF-1α/1β complexes [].
Paper: Hypoxia-inducible factor (HIF) network: insights from mathematical models. Miguel AS Cavadas, et al. Cell Commun Signal. 2013;11:42-42. PMC3686674, F3
Pathway figure: Different model-based explanations for the switch-like behaviour
